Automatic matches of the figure's words to Homo sapiens gene names (unchecked): GRB2, GAB1, STAT3
Automatic matches of the figure's words to Mus musculus gene names (unchecked): Grb2, Gab1, Stat3

Caption: Schematic structures of HGF (A) and Met (B). A single-chain HGF is cleaved between Arg494 and Val495 by serine proteases and HGF is modified by glycosylation. Domain structure of Met and typical signaling molecules are described.
Paper: HGF–Met Pathway in Regeneration and Drug Discovery. Kunio Matsumoto, et al. Biomedicines. 2014 Dec;2(4):275-300. PMC5344275, F1
Pathway figure: Schematic structures of HGF (A) and Met (B)
